Putative mitochondrial carrier protein YHM1/SHM1 (YHM1, YDL198C, UniProt P38988)

Organism: Saccharomyces cerevisiae S288C
Location: Mitochondrion inner membrane; Multi-pass membrane protein (Potential)
General function: Involved in guanine nucleotide transmembrane transporte

Metabolites:
Guanosine diphosphate; GTP; hydron

Gene Ontology:
Component: cell part; membrane
Function: binding
Process: establishment of localization; transport; transmembrane transport

References:
PMID 8905928, PMID 8896272, PMID 9169867, PMID 17322287